Possible Homo sapiens genes, matched automatically to the figure's text: PC, LPA, PGP

Caption: Schematic representation of plastid FA and lipid biosynthesis and of the journey of a FA from the plastid to the cytosol in the model microalgae Phaeodactylum tricornutum and Microchloropsis gaditana. FAs are de novo synthesised in the plastid and subsequently incorporated into membrane lipids through a conserved pathway. These reactions lead to the production of major plastid membrane components, including phosphatidylglycerol and galactolipids, which are essential for photosynthetic membranes. The diagram highlights the main metabolic steps and cellular compartments, while indicating typical fatty-acid chain lengths and degrees of unsaturation. FA indicated in brown are typical of P. tricornutum whereas the ones indicated in blue are found in M. gaditana. FAs in black are shared between the two models. Regiospecificity was determined with the methods described by Jouhet et al., 2017 [218]. Created with biorender (https://www.biorender.com)
Paper: The life cycle of fatty acids in oleaginous stramenopiles: from synthesis to maturation and beyond. Yannick Sérès, et al. BMC Plant Biol. 2026;26(NA). PMC13235166, F5
Pathway figure: Plastid FA and lipid biosynthesis and of the journey of a FA from the plastid to the cytosol in the model microalgae Phaeodactylum tricornutum and Microchloropsis gaditana
